Proposed hydroxylated metabolic pathway of CB77 in the whole poplar plant
Identification of hydroxylated metabolites of 3,3′,4,4′-tetrachlorobiphenyl and metabolic pathway in whole poplar plants. Guangshu Zhai, et al. Chemosphere. 2010 Sep;81(4):523-528. PMC2943055, F5
